Proposed biosynthetic pathway for valanimycin
Heteroatom–Heteroatom Bond Formation in Natural Product Biosynthesis. Abraham J. Waldman, et al. Chem Rev. ;117(8):5784-5863. PMC5534343, Scheme 30

Possible Homo sapiens genes, matched automatically to the figure's text: PLP1, IGLL1
